Organism: Nocardioides sp. (strain ATCC BAA-499 / JS614)

Sub-pathway: deamido-NAD(+) from nicotinate D-ribonucleotide
Step 1 of 1: Probable nicotinate-nucleotide adenylyltransferase, gene nadD (Noca_1820), UniProt A1SHP7, EC 2.7.7.18
  nicotinate beta-D-ribonucleotide + ATP + H(+) = deamido-NAD(+) + diphosphate [RHEA:22860]
  Evidence for the pathway: by sequence model

Sub-pathway: quinolinate from iminoaspartate
Step 1 of 1: Quinolinate synthase, gene nadA (Noca_3149), UniProt A1SLG6, EC 2.5.1.72
  iminosuccinate + dihydroxyacetone phosphate => quinolinate + phosphate + 2 H2O + H(+) [RHEA:25888]
  Cofactors: [4Fe-4S] cluster
  Location: Cytoplasm
  Evidence for the pathway: by sequence model

Pathway: NAD(+) biosynthesis (cofactor biosynthesis) in Nocardioides sp. (strain ATCC BAA-499 / JS614).
